Curated chemical-gene interactions, Comparative Toxicogenomics Database (part 1 of 15)
Organism: Homo sapiens

Interactions in context:
- [the compound results in increased abundance of [Particulate Matter co-treated with Polycyclic Aromatic Hydrocarbons]] which results in decreased expression of AAMDC mRNA (PMID 29432896)
- [[the compound co-treated with 1-Butanol] results in increased abundance of [Particulate Matter co-treated with Polycyclic Aromatic Hydrocarbons]] which results in increased expression of ABCA1 mRNA (PMID 29432896)
- [[the compound co-treated with 1-Butanol] results in increased abundance of [Particulate Matter co-treated with Polycyclic Aromatic Hydrocarbons]] which results in increased expression of ABCC1 mRNA (PMID 29432896)
- [[the compound co-treated with 1-Butanol] results in increased abundance of [Particulate Matter co-treated with Polycyclic Aromatic Hydrocarbons]] which results in increased expression of ABCC3 mRNA (PMID 29432896)
- [[the compound co-treated with 1-Butanol] results in increased abundance of [Particulate Matter co-treated with Polycyclic Aromatic Hydrocarbons]] which results in increased expression of ABLIM1 mRNA (PMID 29432896)
- [[the compound co-treated with Ethanol] results in increased abundance of [Particulate Matter co-treated with Polycyclic Aromatic Hydrocarbons]] which results in increased expression of ABLIM1 mRNA (PMID 29432896)
- [[the compound co-treated with Ethanol] results in increased abundance of [Particulate Matter co-treated with Polycyclic Aromatic Hydrocarbons]] which results in decreased expression of ACAD11 mRNA (PMID 29432896)
- [[the compound co-treated with 1-Butanol] results in increased abundance of [Particulate Matter co-treated with Polycyclic Aromatic Hydrocarbons]] which results in increased expression of ACADVL mRNA (PMID 29432896)
- [[the compound co-treated with Ethanol] results in increased abundance of [Particulate Matter co-treated with Polycyclic Aromatic Hydrocarbons]] which results in increased expression of ACADVL mRNA (PMID 29432896)
- [the compound results in increased abundance of [Particulate Matter co-treated with Polycyclic Aromatic Hydrocarbons]] which results in increased expression of ACADVL mRNA (PMID 29432896)
- [[the compound co-treated with isobutyl alcohol] results in increased abundance of [Particulate Matter co-treated with Polycyclic Aromatic Hydrocarbons]] which results in decreased expression of ACAT1 mRNA (PMID 29432896)
- [[the compound co-treated with 1-Butanol] results in increased abundance of [Particulate Matter co-treated with Polycyclic Aromatic Hydrocarbons]] which results in increased expression of ACD mRNA (PMID 29432896)
- [[the compound co-treated with isobutyl alcohol] results in increased abundance of [Particulate Matter co-treated with Polycyclic Aromatic Hydrocarbons]] which results in increased expression of ACSF2 mRNA (PMID 29432896)
- [[the compound co-treated with 1-Butanol] results in increased abundance of [Particulate Matter co-treated with Polycyclic Aromatic Hydrocarbons]] which results in decreased expression of ACSL1 mRNA (PMID 29432896)
- [[the compound co-treated with Ethanol] results in increased abundance of [Particulate Matter co-treated with Polycyclic Aromatic Hydrocarbons]] which results in decreased expression of ACSS2 mRNA (PMID 29432896)
- [[the compound co-treated with isobutyl alcohol] results in increased abundance of [Particulate Matter co-treated with Polycyclic Aromatic Hydrocarbons]] which results in decreased expression of ACSS2 mRNA (PMID 29432896)
- [the compound results in increased abundance of [Particulate Matter co-treated with Polycyclic Aromatic Hydrocarbons]] which results in decreased expression of ACSS2 mRNA (PMID 29432896)
- [[the compound co-treated with 1-Butanol] results in increased abundance of [Particulate Matter co-treated with Polycyclic Aromatic Hydrocarbons]] which results in increased expression of ACTB mRNA (PMID 29432896)
- [the compound results in increased abundance of [Particulate Matter co-treated with Polycyclic Aromatic Hydrocarbons]] which results in increased expression of ACTB mRNA (PMID 29432896)
- [[the compound co-treated with 1-Butanol] results in increased abundance of [Particulate Matter co-treated with Polycyclic Aromatic Hydrocarbons]] which results in increased expression of ACTN4 mRNA (PMID 29432896)
- [[the compound co-treated with 1-Butanol] results in increased abundance of [Particulate Matter co-treated with Polycyclic Aromatic Hydrocarbons]] which results in increased expression of ADAM15 mRNA (PMID 29432896)
- [the compound results in increased abundance of [Particulate Matter co-treated with Polycyclic Aromatic Hydrocarbons]] which results in increased expression of ADAM15 mRNA (PMID 29432896)
- [[the compound co-treated with 1-Butanol] results in increased abundance of [Particulate Matter co-treated with Polycyclic Aromatic Hydrocarbons]] which results in increased expression of ADAP1 mRNA (PMID 29432896)
- [[the compound co-treated with Ethanol] results in increased abundance of [Particulate Matter co-treated with Polycyclic Aromatic Hydrocarbons]] which results in increased expression of ADAP1 mRNA (PMID 29432896)
- [the compound results in increased abundance of [Particulate Matter co-treated with Polycyclic Aromatic Hydrocarbons]] which results in increased expression of ADAP1 mRNA (PMID 29432896)
- [the compound results in increased abundance of [Particulate Matter co-treated with Polycyclic Aromatic Hydrocarbons]] which results in increased expression of ADD1 mRNA (PMID 29432896)
- [[the compound co-treated with 1-Butanol] results in increased abundance of [Particulate Matter co-treated with Polycyclic Aromatic Hydrocarbons]] which results in increased expression of ADGRG1 mRNA (PMID 29432896)
- [[the compound co-treated with Ethanol] results in increased abundance of [Particulate Matter co-treated with Polycyclic Aromatic Hydrocarbons]] which results in increased expression of ADGRG1 mRNA (PMID 29432896)
- [[the compound co-treated with isobutyl alcohol] results in increased abundance of [Particulate Matter co-treated with Polycyclic Aromatic Hydrocarbons]] which results in increased expression of ADGRG1 mRNA (PMID 29432896)
- [the compound results in increased abundance of [Particulate Matter co-treated with Polycyclic Aromatic Hydrocarbons]] which results in increased expression of ADGRG1 mRNA (PMID 29432896)
- [[the compound co-treated with 1-Butanol] results in increased abundance of [Particulate Matter co-treated with Polycyclic Aromatic Hydrocarbons]] which results in increased expression of ADIRF mRNA (PMID 29432896)
- [[the compound co-treated with Ethanol] results in increased abundance of [Particulate Matter co-treated with Polycyclic Aromatic Hydrocarbons]] which results in increased expression of ADIRF mRNA (PMID 29432896)
- [[the compound co-treated with isobutyl alcohol] results in increased abundance of [Particulate Matter co-treated with Polycyclic Aromatic Hydrocarbons]] which results in increased expression of ADIRF mRNA (PMID 29432896)
- [the compound results in increased abundance of [Particulate Matter co-treated with Polycyclic Aromatic Hydrocarbons]] which results in increased expression of ADIRF mRNA (PMID 29432896)
- [the compound results in increased abundance of [Particulate Matter co-treated with Polycyclic Aromatic Hydrocarbons]] which results in increased expression of ADM2 mRNA (PMID 29432896)
- [[the compound co-treated with 1-Butanol] results in increased abundance of [Particulate Matter co-treated with Polycyclic Aromatic Hydrocarbons]] which results in increased expression of ADORA2B mRNA (PMID 29432896)
- [[the compound co-treated with isobutyl alcohol] results in increased abundance of [Particulate Matter co-treated with Polycyclic Aromatic Hydrocarbons]] which results in decreased expression of ADORA2B mRNA (PMID 29432896)
- [the compound results in increased abundance of [Particulate Matter co-treated with Polycyclic Aromatic Hydrocarbons]] which results in increased expression of ADORA2B mRNA (PMID 29432896)
- [[the compound co-treated with 1-Butanol] results in increased abundance of [Particulate Matter co-treated with Polycyclic Aromatic Hydrocarbons]] which results in increased expression of ADRM1 mRNA (PMID 29432896)
- [[the compound co-treated with 1-Butanol] results in increased abundance of [Particulate Matter co-treated with Polycyclic Aromatic Hydrocarbons]] which results in decreased expression of AFAP1 mRNA (PMID 29432896)
- [the compound results in increased abundance of [Particulate Matter co-treated with Polycyclic Aromatic Hydrocarbons]] which results in decreased expression of AFAP1 mRNA (PMID 29432896)
- [[the compound co-treated with 1-Butanol] results in increased abundance of [Particulate Matter co-treated with Polycyclic Aromatic Hydrocarbons]] which results in increased expression of AGPAT2 mRNA (PMID 29432896)
- [[the compound co-treated with Ethanol] results in increased abundance of [Particulate Matter co-treated with Polycyclic Aromatic Hydrocarbons]] which results in increased expression of AGPAT2 mRNA (PMID 29432896)
- [the compound results in increased abundance of [Particulate Matter co-treated with Polycyclic Aromatic Hydrocarbons]] which results in increased expression of AGPAT2 mRNA (PMID 29432896)
- [[the compound co-treated with 1-Butanol] results in increased abundance of [Particulate Matter co-treated with Polycyclic Aromatic Hydrocarbons]] which results in increased expression of AGRN mRNA (PMID 29432896)
- [[the compound co-treated with Ethanol] results in increased abundance of [Particulate Matter co-treated with Polycyclic Aromatic Hydrocarbons]] which results in increased expression of AGTRAP mRNA (PMID 29432896)
- [[the compound co-treated with isobutyl alcohol] results in increased abundance of [Particulate Matter co-treated with Polycyclic Aromatic Hydrocarbons]] which results in decreased expression of AHNAK2 mRNA (PMID 29432896)
- [[the compound co-treated with 1-Butanol] results in increased abundance of [Particulate Matter co-treated with Polycyclic Aromatic Hydrocarbons]] which results in increased expression of AIF1L mRNA (PMID 29432896)
- [[the compound co-treated with 1-Butanol] results in increased abundance of [Particulate Matter co-treated with Polycyclic Aromatic Hydrocarbons]] which results in increased expression of AKAP12 mRNA (PMID 29432896)
- [[the compound co-treated with isobutyl alcohol] results in increased abundance of [Particulate Matter co-treated with Polycyclic Aromatic Hydrocarbons]] which results in increased expression of AKAP12 mRNA (PMID 29432896)
- [the compound results in increased abundance of [Particulate Matter co-treated with Polycyclic Aromatic Hydrocarbons]] which results in increased expression of AKAP12 mRNA (PMID 29432896)
- [[the compound co-treated with 1-Butanol] results in increased abundance of [Particulate Matter co-treated with Polycyclic Aromatic Hydrocarbons]] which results in increased expression of AKR1C3 mRNA (PMID 29432896)
- [[the compound co-treated with Ethanol] results in increased abundance of [Particulate Matter co-treated with Polycyclic Aromatic Hydrocarbons]] which results in increased expression of AKR1C3 mRNA (PMID 29432896)
- [[the compound co-treated with 1-Butanol] results in increased abundance of [Particulate Matter co-treated with Polycyclic Aromatic Hydrocarbons]] which results in decreased expression of AKR1D1 mRNA (PMID 29432896)
- [[the compound co-treated with 1-Butanol] results in increased abundance of [Particulate Matter co-treated with Polycyclic Aromatic Hydrocarbons]] which results in increased expression of AKT1 mRNA (PMID 29432896)
- [[the compound co-treated with Ethanol] results in increased abundance of [Particulate Matter co-treated with Polycyclic Aromatic Hydrocarbons]] which results in increased expression of AKT1 mRNA (PMID 29432896)
- [[the compound co-treated with 1-Butanol] results in increased abundance of [Particulate Matter co-treated with Polycyclic Aromatic Hydrocarbons]] which results in increased expression of ALDH1A3 mRNA (PMID 29432896)
- [the compound results in increased abundance of [Particulate Matter co-treated with Polycyclic Aromatic Hydrocarbons]] which results in increased expression of ALDH1A3 mRNA (PMID 29432896)
- [[the compound co-treated with isobutyl alcohol] results in increased abundance of [Particulate Matter co-treated with Polycyclic Aromatic Hydrocarbons]] which results in increased expression of ALDH1L2 mRNA (PMID 29432896)
- [[the compound co-treated with 1-Butanol] results in increased abundance of [Particulate Matter co-treated with Polycyclic Aromatic Hydrocarbons]] which results in increased expression of ALDH3A1 mRNA (PMID 29432896)
- [[the compound co-treated with Ethanol] results in increased abundance of [Particulate Matter co-treated with Polycyclic Aromatic Hydrocarbons]] which results in increased expression of ALDH3A1 mRNA (PMID 29432896)
- [the compound results in increased abundance of [Particulate Matter co-treated with Polycyclic Aromatic Hydrocarbons]] which results in increased expression of ALDH3A1 mRNA (PMID 29432896)
- [[the compound co-treated with 1-Butanol] results in increased abundance of [Particulate Matter co-treated with Polycyclic Aromatic Hydrocarbons]] which results in increased expression of ALDH3A2 mRNA (PMID 29432896)
- [[the compound co-treated with isobutyl alcohol] results in increased abundance of [Particulate Matter co-treated with Polycyclic Aromatic Hydrocarbons]] which results in decreased expression of ALDH7A1 mRNA (PMID 29432896)
- [[the compound co-treated with isobutyl alcohol] results in increased abundance of [Particulate Matter co-treated with Polycyclic Aromatic Hydrocarbons]] which results in decreased expression of ALDH9A1 mRNA (PMID 29432896)
- [[the compound co-treated with 1-Butanol] results in increased abundance of [Particulate Matter co-treated with Polycyclic Aromatic Hydrocarbons]] which results in increased expression of ALDOA mRNA (PMID 29432896)
- [[the compound co-treated with Ethanol] results in increased abundance of [Particulate Matter co-treated with Polycyclic Aromatic Hydrocarbons]] which results in increased expression of ALDOA mRNA (PMID 29432896)
- [[the compound co-treated with 1-Butanol] results in increased abundance of [Particulate Matter co-treated with Polycyclic Aromatic Hydrocarbons]] which results in decreased expression of ALDOC mRNA (PMID 29432896)
- [[the compound co-treated with isobutyl alcohol] results in increased abundance of [Particulate Matter co-treated with Polycyclic Aromatic Hydrocarbons]] which results in decreased expression of ALDOC mRNA (PMID 29432896)
- [the compound results in increased abundance of [Particulate Matter co-treated with Polycyclic Aromatic Hydrocarbons]] which results in decreased expression of ALDOC mRNA (PMID 29432896)
- [[the compound co-treated with Ethanol] results in increased abundance of [Particulate Matter co-treated with Polycyclic Aromatic Hydrocarbons]] which results in decreased expression of ALG6 mRNA (PMID 29432896)
- [[the compound co-treated with 1-Butanol] results in increased abundance of [Particulate Matter co-treated with Polycyclic Aromatic Hydrocarbons]] which results in decreased expression of AMD1 mRNA (PMID 29432896)
- [[the compound co-treated with 1-Butanol] results in increased abundance of [Particulate Matter co-treated with Polycyclic Aromatic Hydrocarbons]] which results in decreased expression of AMY1B mRNA (PMID 29432896)
- [[the compound co-treated with Ethanol] results in increased abundance of [Particulate Matter co-treated with Polycyclic Aromatic Hydrocarbons]] which results in decreased expression of AMY1B mRNA (PMID 29432896)
- [the compound results in increased abundance of [Particulate Matter co-treated with Polycyclic Aromatic Hydrocarbons]] which results in decreased expression of AMY1B mRNA (PMID 29432896)
- [[the compound co-treated with 1-Butanol] results in increased abundance of [Particulate Matter co-treated with Polycyclic Aromatic Hydrocarbons]] which results in decreased expression of ANAPC1 mRNA (PMID 29432896)
- [[the compound co-treated with 1-Butanol] results in increased abundance of [Particulate Matter co-treated with Polycyclic Aromatic Hydrocarbons]] which results in increased expression of ANAPC5 mRNA (PMID 29432896)
- [[the compound co-treated with Ethanol] results in increased abundance of [Particulate Matter co-treated with Polycyclic Aromatic Hydrocarbons]] which results in increased expression of ANGPTL4 mRNA (PMID 29432896)
- [[the compound co-treated with isobutyl alcohol] results in increased abundance of [Particulate Matter co-treated with Polycyclic Aromatic Hydrocarbons]] which results in increased expression of ANGPTL4 mRNA (PMID 29432896)
- [[the compound co-treated with isobutyl alcohol] results in increased abundance of [Particulate Matter co-treated with Polycyclic Aromatic Hydrocarbons]] which results in decreased expression of ANXA11 mRNA (PMID 29432896)
- [[the compound co-treated with isobutyl alcohol] results in increased abundance of [Particulate Matter co-treated with Polycyclic Aromatic Hydrocarbons]] which results in decreased expression of ANXA2 mRNA (PMID 29432896)
- [[the compound co-treated with 1-Butanol] results in increased abundance of [Particulate Matter co-treated with Polycyclic Aromatic Hydrocarbons]] which results in decreased expression of ANXA2P3 mRNA (PMID 29432896)
- [the compound results in increased abundance of [Particulate Matter co-treated with Polycyclic Aromatic Hydrocarbons]] which results in decreased expression of ANXA2P3 mRNA (PMID 29432896)
- [[the compound co-treated with 1-Butanol] results in increased abundance of [Particulate Matter co-treated with Polycyclic Aromatic Hydrocarbons]] which results in increased expression of ANXA8 mRNA (PMID 29432896)
- [[the compound co-treated with Ethanol] results in increased abundance of [Particulate Matter co-treated with Polycyclic Aromatic Hydrocarbons]] which results in increased expression of ANXA8 mRNA (PMID 29432896)
- [[the compound co-treated with isobutyl alcohol] results in increased abundance of [Particulate Matter co-treated with Polycyclic Aromatic Hydrocarbons]] which results in increased expression of ANXA8 mRNA (PMID 29432896)
- [the compound results in increased abundance of [Particulate Matter co-treated with Polycyclic Aromatic Hydrocarbons]] which results in increased expression of ANXA8 mRNA (PMID 29432896)
- [[the compound co-treated with Ethanol] results in increased abundance of [Particulate Matter co-treated with Polycyclic Aromatic Hydrocarbons]] which results in decreased expression of AOX1 mRNA (PMID 29432896)
- [[the compound co-treated with isobutyl alcohol] results in increased abundance of [Particulate Matter co-treated with Polycyclic Aromatic Hydrocarbons]] which results in decreased expression of AOX1 mRNA (PMID 29432896)
- [the compound results in increased abundance of [Particulate Matter co-treated with Polycyclic Aromatic Hydrocarbons]] which results in decreased expression of AOX1 mRNA (PMID 29432896)
- [[the compound co-treated with isobutyl alcohol] results in increased abundance of [Particulate Matter co-treated with Polycyclic Aromatic Hydrocarbons]] which results in decreased expression of AP1B1 mRNA (PMID 29432896)
- [[the compound co-treated with Ethanol] results in increased abundance of [Particulate Matter co-treated with Polycyclic Aromatic Hydrocarbons]] which results in increased expression of AP1S1 mRNA (PMID 29432896)
- [[the compound co-treated with isobutyl alcohol] results in increased abundance of [Particulate Matter co-treated with Polycyclic Aromatic Hydrocarbons]] which results in decreased expression of AP1S2 mRNA (PMID 29432896)
- [[the compound co-treated with Ethanol] results in increased abundance of [Particulate Matter co-treated with Polycyclic Aromatic Hydrocarbons]] which results in increased expression of AP2B1 mRNA (PMID 29432896)
- [[the compound co-treated with isobutyl alcohol] results in increased abundance of [Particulate Matter co-treated with Polycyclic Aromatic Hydrocarbons]] which results in decreased expression of AP2S1 mRNA (PMID 29432896)
- [[the compound co-treated with isobutyl alcohol] results in increased abundance of [Particulate Matter co-treated with Polycyclic Aromatic Hydrocarbons]] which results in increased expression of AP3D1 mRNA (PMID 29432896)
- [[the compound co-treated with Ethanol] results in increased abundance of [Particulate Matter co-treated with Polycyclic Aromatic Hydrocarbons]] which results in decreased expression of AP3S1 mRNA (PMID 29432896)
- [[the compound co-treated with 1-Butanol] results in increased abundance of [Particulate Matter co-treated with Polycyclic Aromatic Hydrocarbons]] which results in increased expression of APBB3 mRNA (PMID 29432896)
- [[the compound co-treated with isobutyl alcohol] results in increased abundance of [Particulate Matter co-treated with Polycyclic Aromatic Hydrocarbons]] which results in decreased expression of APBB3 mRNA (PMID 29432896)
- [the compound results in increased abundance of [Particulate Matter co-treated with Polycyclic Aromatic Hydrocarbons]] which results in increased expression of APEX2 mRNA (PMID 29432896)
- [[the compound co-treated with Ethanol] results in increased abundance of [Particulate Matter co-treated with Polycyclic Aromatic Hydrocarbons]] which results in decreased expression of APIP mRNA (PMID 29432896)
- [[the compound co-treated with 1-Butanol] results in increased abundance of [Particulate Matter co-treated with Polycyclic Aromatic Hydrocarbons]] which results in decreased expression of ARAP3 mRNA (PMID 29432896)
- [[the compound co-treated with isobutyl alcohol] results in increased abundance of [Particulate Matter co-treated with Polycyclic Aromatic Hydrocarbons]] which results in decreased expression of ARAP3 mRNA (PMID 29432896)
- [[the compound co-treated with Ethanol] results in increased abundance of [Particulate Matter co-treated with Polycyclic Aromatic Hydrocarbons]] which results in increased expression of ARF1 mRNA (PMID 29432896)
- [[the compound co-treated with 1-Butanol] results in increased abundance of [Particulate Matter co-treated with Polycyclic Aromatic Hydrocarbons]] which results in increased expression of ARF5 mRNA (PMID 29432896)
- [the compound results in increased abundance of [Particulate Matter co-treated with Polycyclic Aromatic Hydrocarbons]] which results in increased expression of ARF5 mRNA (PMID 29432896)
- [[the compound co-treated with 1-Butanol] results in increased abundance of [Particulate Matter co-treated with Polycyclic Aromatic Hydrocarbons]] which results in increased expression of ARFGAP1 mRNA (PMID 29432896)
- [[the compound co-treated with 1-Butanol] results in increased abundance of [Particulate Matter co-treated with Polycyclic Aromatic Hydrocarbons]] which results in increased expression of ARHGAP23 mRNA (PMID 29432896)
- [the compound results in increased abundance of [Particulate Matter co-treated with Polycyclic Aromatic Hydrocarbons]] which results in increased expression of ARHGAP23 mRNA (PMID 29432896)
- [the compound results in increased abundance of [Particulate Matter co-treated with Polycyclic Aromatic Hydrocarbons]] which results in decreased expression of ARHGAP27P1 mRNA (PMID 29432896)
- [[the compound co-treated with 1-Butanol] results in increased abundance of [Particulate Matter co-treated with Polycyclic Aromatic Hydrocarbons]] which results in increased expression of ARHGEF16 mRNA (PMID 29432896)
- [[the compound co-treated with Ethanol] results in increased abundance of [Particulate Matter co-treated with Polycyclic Aromatic Hydrocarbons]] which results in increased expression of ARHGEF16 mRNA (PMID 29432896)
- [[the compound co-treated with isobutyl alcohol] results in increased abundance of [Particulate Matter co-treated with Polycyclic Aromatic Hydrocarbons]] which results in increased expression of ARHGEF16 mRNA (PMID 29432896)
- [the compound results in increased abundance of [Particulate Matter co-treated with Polycyclic Aromatic Hydrocarbons]] which results in increased expression of ARHGEF16 mRNA (PMID 29432896)
- [[the compound co-treated with 1-Butanol] results in increased abundance of [Particulate Matter co-treated with Polycyclic Aromatic Hydrocarbons]] which results in increased expression of ARHGEF5 mRNA (PMID 29432896)
- [[the compound co-treated with 1-Butanol] results in increased abundance of [Particulate Matter co-treated with Polycyclic Aromatic Hydrocarbons]] which results in decreased expression of ARID5B mRNA (PMID 29432896)
- [[the compound co-treated with isobutyl alcohol] results in increased abundance of [Particulate Matter co-treated with Polycyclic Aromatic Hydrocarbons]] which results in decreased expression of ARID5B mRNA (PMID 29432896)
- [[the compound co-treated with Ethanol] results in increased abundance of [Particulate Matter co-treated with Polycyclic Aromatic Hydrocarbons]] which results in decreased expression of ARL4A mRNA (PMID 29432896)
- [[the compound co-treated with isobutyl alcohol] results in increased abundance of [Particulate Matter co-treated with Polycyclic Aromatic Hydrocarbons]] which results in decreased expression of ARL4A mRNA (PMID 29432896)
- [the compound results in increased abundance of [Particulate Matter co-treated with Polycyclic Aromatic Hydrocarbons]] which results in decreased expression of ARL4A mRNA (PMID 29432896)
- [[the compound co-treated with isobutyl alcohol] results in increased abundance of [Particulate Matter co-treated with Polycyclic Aromatic Hydrocarbons]] which results in decreased expression of ARL5A mRNA (PMID 29432896)
- [[the compound co-treated with Ethanol] results in increased abundance of [Particulate Matter co-treated with Polycyclic Aromatic Hydrocarbons]] which results in decreased expression of ARL6IP1 mRNA (PMID 29432896)
- [[the compound co-treated with Ethanol] results in increased abundance of [Particulate Matter co-treated with Polycyclic Aromatic Hydrocarbons]] which results in decreased expression of ARMCX1 mRNA (PMID 29432896)
- [the compound results in increased abundance of [Particulate Matter co-treated with Polycyclic Aromatic Hydrocarbons]] which results in decreased expression of ARMCX1 mRNA (PMID 29432896)
- [[the compound co-treated with Ethanol] results in increased abundance of [Particulate Matter co-treated with Polycyclic Aromatic Hydrocarbons]] which results in increased expression of ARPC4 mRNA (PMID 29432896)
- [[the compound co-treated with 1-Butanol] results in increased abundance of [Particulate Matter co-treated with Polycyclic Aromatic Hydrocarbons]] which results in decreased expression of ARPC5 mRNA (PMID 29432896)
- [[the compound co-treated with 1-Butanol] results in increased abundance of [Particulate Matter co-treated with Polycyclic Aromatic Hydrocarbons]] which results in increased expression of ARPP19 mRNA (PMID 29432896)
- [[the compound co-treated with 1-Butanol] results in increased abundance of [Particulate Matter co-treated with Polycyclic Aromatic Hydrocarbons]] which results in increased expression of ARSI mRNA (PMID 29432896)
- [[the compound co-treated with 1-Butanol] results in increased abundance of [Particulate Matter co-treated with Polycyclic Aromatic Hydrocarbons]] which results in increased expression of ARTN mRNA (PMID 29432896)
- [[the compound co-treated with Ethanol] results in increased abundance of [Particulate Matter co-treated with Polycyclic Aromatic Hydrocarbons]] which results in increased expression of ARTN mRNA (PMID 29432896)
- [the compound results in increased abundance of [Particulate Matter co-treated with Polycyclic Aromatic Hydrocarbons]] which results in increased expression of ARTN mRNA (PMID 29432896)
- [[the compound co-treated with 1-Butanol] results in increased abundance of [Particulate Matter co-treated with Polycyclic Aromatic Hydrocarbons]] which results in increased expression of ASNS mRNA (PMID 29432896)
- [[the compound co-treated with Ethanol] results in increased abundance of [Particulate Matter co-treated with Polycyclic Aromatic Hydrocarbons]] which results in increased expression of ASNS mRNA (PMID 29432896)
- [the compound results in increased abundance of [Particulate Matter co-treated with Polycyclic Aromatic Hydrocarbons]] which results in increased expression of ASNS mRNA (PMID 29432896)
- [[the compound co-treated with Ethanol] results in increased abundance of [Particulate Matter co-treated with Polycyclic Aromatic Hydrocarbons]] which results in decreased expression of ASPM mRNA (PMID 29432896)

Compound: Gasoline (MeSH D005742)
